Muscarinic Antagonists
Rattus norvegicus, Comparative Toxicogenomics Database, MeSH D018727

Muscarinic Antagonists results in decreased activity of protein:
- Chrm1 (PMID 9483405)
